an [oxidized DsbC protein] (cpd49005) in ModelSEED biochemistry

formula C10H13N4O4R4S2, charge 1; SMILES *[NH2+][C@H]1CSSC[C@@H](C(*)=O)NC(=O)[C@H](*)NC(=O)[C@H](*)NC1=O

Synonyms: DsbC; DsbCoxidized; XprA; protein disulfide isomerase DsbCoxidized

MetaCyc an-oxidized-DsbC-protein

Formed in:
- Proteins-with-incorrect-disulfides + a [reduced DsbC protein] <=> Protein-Red-Disulfides + an [oxidized DsbC protein] (rxn57382)
Consumed in:
- a reduced thioredoxin 1 [inside] + an [oxidized DsbC protein] [outside] <=> an oxidized thioredoxin 1 [inside] + a [reduced DsbC protein] [outside] (rxn57340)
- a [reduced DsbD protein] [inside] + an [oxidized DsbC protein] [outside] <=> a [reduced DsbC protein] [outside] + an [oxidized DsbD protein] [inside] (rxn57342)